Candidate Homo sapiens genes, from OCR of the figure and alias matching: SPI1, MEIS1, HOXA9, BCL11A, CAP2, BBS1, ERG, TCF7, GATA3, BCL11B, CAP1, CD44, KIT
Candidate Mus musculus genes, from OCR of the figure and alias matching: Spi1, Meis1, Hoxa9, Bcl11a, Cap2, Bbs1, Erg, Tcf7, Gata3, Bcl11b, Cap1, Cd44, Kit

Caption: Developmental framework: Pool-based, batch-controlled transcription factor perturbation scRNA-seq to define impacts of timed deletions of developmentally regulated transcription factors. (A) Identification of stages in T cell development in the thymus. All stages indicated are CD4− CD8− TCR− (DN). TSP, thymus-seeding precursor: earliest Flt3+ subset of Early T-cell Precursor (ETP) population; ETP: c-Kithi CD44+ CD25− DN. DN2a: c-Kithi CD44+ CD25+. DN2b: c-Kitint CD44+ CD25+. DN3: c-Kitlo CD44− CD25+, the stage when TCR rearrangement (rearr.) produces complete TCR coding genes. Timing of Bcl11b activation and stages studied here are indicated. (B) Diagram of gene expression patterns of selected transcription factors in relation to measured alternative lineage potentials of the cells at each stage (). (C) Representative surface expression phenotypes analyzed by flow cytometry. Acute transcription factor deletions were induced in precursors by sgRNA transduction, then cells were cultured for 6 days with OP9-DLL1. Figure shows developmental staging based on surface expression of CD44 and CD25. Stages identified in (A) correspond to the indicated patterns of CD44 and CD25. ETP and TSP cells, but potentially also alternative lineage cells, are included in the “DN1” quadrant. (D) Pool-based dual gRNA cloning strategy used in pool-perturbation experiments in this study. Left: diagram of structure of the paired gRNA oligomers as initially synthesized by array-based oligo synthesis. Middle, each distinct oligomer was joined by Gibson assembly with the invariant Cap2 oligo and mU6 promoter segments in the orientation shown, to generate the paired dual gRNA insert pool. Right, incorporation of the paired dual gRNA inserts into the retroviral vector backbone containing the hU6 promoter and the Cap1 oligo sequence. Note that the assembly of these segments into the indicated site ends up linking the mU6 promoter with g1 and the Cap1 tag, downstream of the hU6 promoter driving g2 and the Cap2 oligo sequence. Retroviral backbones were packaged into the final retroviral vector library. (E) Internal construct- and batch- controlled experimental setup for single-cell pool-perturbation RNA-seq. Two independently packaged stocks of the pool-perturbation viral library were each infected into separate LSK cultures at MOI=1.0 and MOI=0.5, in parallel (plus an extra separate culture for one of the MOI=0.5 samples). These separate transductions of the whole pool were then cultured in parallel as indicated, for 5 days on OP9-DLL1 to initiate T cell development. The five cultures were then harvested, sorting Infected (inf+) Lin− (within the T-cell pathway) Kit+ (uncommitted) cells. Each culture was indexed with different hashtags before cells were pooled for scRNA-seq analysis as described in the text. The cells were processed by 10X Chromium to associate unique barcodes with each cell, and mRNA, gRNA, and hashtag libraries were made. The unique barcodes enabled mRNA sequences from one cell to be correlated with the gRNA and hashtag sequences from the same cell.
Paper: Single-cell deletion analyses show control of pro-T cell developmental speed and pathway by Tcf7, Spi1, Gata3, Bcl11a, Erg, and Bcl11b. Wen Zhou, et al. Sci Immunol. ;7(71):eabm1920-eabm1920. PMC9273332, F1
Pathway figure: Single-cell deletion analyses show control of pro-T cell developmental speed and pathway by Tcf7, Spi1, Gata3, Bcl11a, Erg, and Bcl11b
